Carbamoyl-phosphate synthase [ammonia], mitochondrial (Carbamoyl-phosphate synthase 1, CPS1, UniProt F1ML89)

Organism: not recorded

Reactions catalysed:
2 Adenosine triphosphate + Ammonia + Carbon dioxide + Water => 2 Adenosine diphosphate + Phosphoric acid + Carbamoyl phosphate